RHEA:21708: adenosylhomocysteinase

Enzyme classification: EC 3.13.2.1, adenosylhomocysteinase
Equation: S-adenosyl-L-homocysteine + H2O = L-homocysteine + adenosine
Left side:
- S-adenosyl-L-homocysteine [S-adenosyl-L-homocysteine zwitterion]: CHEBI:57856; formula C14H20N6O5S, charge 0; SMILES Nc1ncnc2c1ncn2[C@@H]1O[C@H](CSCC[C@H]([NH3+])C(=O)[O-])[C@@H](O)[C@H]1O
- H2O [water]: CHEBI:15377; formula H2O, charge 0; SMILES O
Right side:
- L-homocysteine [L-homocysteine zwitterion]: CHEBI:58199; formula C4H9NO2S, charge 0; SMILES [NH3+][C@@H](CCS)C(=O)[O-]
- adenosine: CHEBI:16335; formula C10H13N5O4, charge 0; SMILES Nc1ncnc2c1ncn2[C@@H]1O[C@H](CO)[C@@H](O)[C@H]1O
Reaction SMILES (left to right): NC1=NC=NC2=C1N=CN2[C@@H]1O[C@H](CSCC[C@H]([NH3+])C(=O)[O-])[C@@H](O)[C@H]1O.[H]O[H]>>[NH3+][C@@H](CCS)C(=O)[O-].NC1=C2N=CN([C@@H]3O[C@H](CO)[C@@H](O)[C@H]3O)C2=NC=N1
Status: approved, chemically balanced.
Gene Ontology function: GO:0004013 adenosylhomocysteinase activity
Cross-references: MetaCyc ADENOSYLHOMOCYSTEINASE-RXN; M-CSA M0090; Reactome R-HSA-174401.4; KEGG R00192

Enzymes curated in Swiss-Prot (240 proteins, 237 organisms):
- Arabidopsis thaliana (Mouse-ear cress): SAHH1, Adenosylhomocysteinase 1 (O23255; experimental; PMID:15659630); SAHH2, Adenosylhomocysteinase 2 (Q9LK36)
- Homo sapiens (Human): AHCY, Adenosylhomocysteinase (P23526; physiological direction left-to-right; experimental; PMID:10933798)
- Mus musculus (Mouse): Ahcy, Adenosylhomocysteinase (P50247; physiological direction left-to-right; experimental; PMID:7657650)
- Rattus norvegicus (Rat): Ahcy, Adenosylhomocysteinase (P10760; physiological direction left-to-right; experimental; PMID:11927587)
- Acidovorax ebreus (strain TPSY) (Diaphorobacter sp. (strain TPSY)): ahcY, Adenosylhomocysteinase (B9MD45; by sequence model)
- Acidovorax sp. (strain JS42): ahcY, Adenosylhomocysteinase (A1W3P0; by sequence model)
- Acinetobacter baylyi (strain ATCC 33305 / BD413 / ADP1): ahcY, Adenosylhomocysteinase (Q6FA43; by sequence model)
- Aeropyrum pernix (strain ATCC 700893 / DSM 11879 / JCM 9820 / NBRC 100138 / K1): ahcY, Adenosylhomocysteinase (Q9YEF2; by sequence model)
- Agrobacterium fabrum (strain C58 / ATCC 33970) (Agrobacterium tumefaciens (strain C58)): ahcY, Adenosylhomocysteinase (Q8UJ99; by sequence model)
- Anopheles gambiae (African malaria mosquito): Ahcy13, Adenosylhomocysteinase (O76757; by similarity)
- Aquifex aeolicus (strain VF5): ahcY, Adenosylhomocysteinase (O67240; by sequence model)
- Archaeoglobus fulgidus (strain ATCC 49558 / DSM 4304 / JCM 9628 / NBRC 100126 / VC-16): ahcY, Adenosylhomocysteinase (O28279; by sequence model)
- Aromatoleum aromaticum (strain DSM 19018 / LMG 30748 / EbN1) (Azoarcus sp. (strain EbN1)): ahcY, Adenosylhomocysteinase (Q5P6B7; by sequence model)
- Bacteroides fragilis (strain YCH46): ahcY, Adenosylhomocysteinase (Q64MT2; by sequence model)
- Bacteroides thetaiotaomicron (strain ATCC 29148 / DSM 2079 / JCM 5827 / CCUG 10774 / NCTC 10582 / VPI-5482 / E50): ahcY, Adenosylhomocysteinase (Q8A407; by sequence model)
- Bartonella henselae (strain ATCC 49882 / DSM 28221 / CCUG 30454 / Houston 1) (Rochalimaea henselae): ahcY, Adenosylhomocysteinase (Q6G584; by sequence model)
- Bartonella quintana (strain Toulouse) (Rochalimaea quintana): ahcY, Adenosylhomocysteinase (Q6G1D6; by sequence model)
- Bartonella tribocorum (strain DSM 28219 / CCUG 45778 / CIP 105476 / IBS 506): ahcY, Adenosylhomocysteinase (A9IL83; by sequence model)
- Bdellovibrio bacteriovorus (strain ATCC 15356 / DSM 50701 / NCIMB 9529 / HD100): ahcY, Adenosylhomocysteinase (Q6MNC0; by sequence model)
- Bordetella bronchiseptica (strain ATCC BAA-588 / NCTC 13252 / RB50) (Alcaligenes bronchisepticus): ahcY, Adenosylhomocysteinase (Q7WQX5; by sequence model)
- Bordetella parapertussis (strain 12822 / ATCC BAA-587 / NCTC 13253): ahcY, Adenosylhomocysteinase (Q7W1Z7; by sequence model)
- Bordetella pertussis (strain Tohama I / ATCC BAA-589 / NCTC 13251): ahcY, Adenosylhomocysteinase (Q7VUL8; by sequence model)
- Bordetella petrii (strain ATCC BAA-461 / DSM 12804 / CCUG 43448 / CIP 107267 / Se-1111R): ahcY, Adenosylhomocysteinase (A9IGY5; by sequence model)
- Bos taurus (Bovine): AHCY, Adenosylhomocysteinase (Q3MHL4; physiological direction left-to-right; by similarity)
- Bradyrhizobium diazoefficiens (strain JCM 10833 / BCRC 13528 / IAM 13628 / NBRC 14792 / USDA 110): ahcY, Adenosylhomocysteinase (Q89HP6; by sequence model)
- Bradyrhizobium elkanii: ahcY, Adenosylhomocysteinase (A0A087WNH6; by sequence model)
- Bradyrhizobium sp. (strain BTAi1 / ATCC BAA-1182): ahcY, Adenosylhomocysteinase (A5ENA7; by sequence model)
- Brucella abortus (strain 2308): ahcY, Adenosylhomocysteinase (Q2YQX8; by sequence model)
- Brucella abortus (strain S19): ahcY, Adenosylhomocysteinase (B2S994; by sequence model)
- Brucella abortus biovar 1 (strain 9-941): ahcY, Adenosylhomocysteinase (Q57AG3; by sequence model)
- Brucella anthropi (strain ATCC 49188 / DSM 6882 / CCUG 24695 / JCM 21032 / LMG 3331 / NBRC 15819 / NCTC 12168 / Alc 37) (Ochrobactrum anthropi): ahcY, Adenosylhomocysteinase (A6WX40; by sequence model)
- Brucella canis (strain ATCC 23365 / NCTC 10854 / RM-666): ahcY, Adenosylhomocysteinase (A9M9T1; by sequence model)
- Brucella melitensis biotype 1 (strain ATCC 23456 / CCUG 17765 / NCTC 10094 / 16M): ahcY, Adenosylhomocysteinase (Q8YE49; by sequence model)
- Brucella melitensis biotype 2 (strain ATCC 23457): ahcY, Adenosylhomocysteinase (C0RFY3; by sequence model)
- Brucella ovis (strain ATCC 25840 / 63/290 / NCTC 10512): ahcY, Adenosylhomocysteinase (A5VT52; by sequence model)
- Brucella suis (strain ATCC 23445 / NCTC 10510): ahcY, Adenosylhomocysteinase (B0CJJ7; by sequence model)
- Brucella suis biovar 1 (strain 1330): ahcY, Adenosylhomocysteinase (Q8FXZ7; by sequence model)
- Burkholderia mallei (strain ATCC 23344): ahcY, Adenosylhomocysteinase (Q62G22; by sequence model)
- Burkholderia mallei (strain NCTC 10229): ahcY, Adenosylhomocysteinase (A2S6W2; by sequence model)
- Burkholderia mallei (strain NCTC 10247): ahcY, Adenosylhomocysteinase (A3MQW7; by sequence model)
- Burkholderia mallei (strain SAVP1): ahcY, Adenosylhomocysteinase (A1V8Z2; by sequence model)
- Burkholderia pseudomallei (strain 1106a): ahcY, Adenosylhomocysteinase (A3P0L8; by sequence model)
- Burkholderia pseudomallei (strain 1710b): ahcY, Adenosylhomocysteinase (Q3JY79; by sequence model)
- Burkholderia pseudomallei (strain 668): ahcY, Adenosylhomocysteinase (A3NER1; by sequence model)
- Burkholderia pseudomallei (strain K96243): ahcY, Adenosylhomocysteinase (Q63PT2; by sequence model)
- Burkholderia thailandensis (strain ATCC 700388 / DSM 13276 / CCUG 48851 / CIP 106301 / E264): ahcY, Adenosylhomocysteinase (Q2STU0; by sequence model)
- Caenorhabditis elegans: ahcy-1, Adenosylhomocysteinase (P27604; by similarity)
- Candida albicans (strain SC5314 / ATCC MYA-2876) (Yeast): SAH1, Adenosylhomocysteinase (P83783)
- Catharanthus roseus (Madagascar periwinkle) (Vinca rosea): SAHH, Adenosylhomocysteinase (P35007)
- Caulobacter vibrioides (strain ATCC 19089 / CIP 103742 / CB 15) (Caulobacter crescentus): ahcY, Adenosylhomocysteinase (Q9ABH0; by sequence model)
- Cereibacter sphaeroides (Rhodobacter sphaeroides): ahcY, Adenosylhomocysteinase (O50562; by sequence model)
- Chelativorans sp. (strain BNC1): ahcY, Adenosylhomocysteinase (Q11CD0; by sequence model)
- Chlorobaculum parvum (strain DSM 263 / NCIMB 8327) (Chlorobium vibrioforme subsp. thiosulfatophilum): ahcY, Adenosylhomocysteinase (B3QMF5; by sequence model)
- Chlorobaculum tepidum (strain ATCC 49652 / DSM 12025 / NBRC 103806 / TLS) (Chlorobium tepidum): ahcY, Adenosylhomocysteinase (Q8KEG8; by sequence model)
- Chlorobium chlorochromatii (strain CaD3): ahcY, Adenosylhomocysteinase (Q3AQC2; by sequence model)
- Chlorobium limicola (strain DSM 245 / NBRC 103803 / 6330): ahcY, Adenosylhomocysteinase (B3EDY3; by sequence model)
- Chlorobium luteolum (strain DSM 273 / BCRC 81028 / 2530) (Pelodictyon luteolum): ahcY, Adenosylhomocysteinase (Q3B532; by sequence model)
- Chlorobium phaeobacteroides (strain DSM 266 / SMG 266 / 2430): ahcY, Adenosylhomocysteinase (A1BEZ2; by sequence model)
- Chlorobium phaeovibrioides (strain DSM 265 / 1930) (Prosthecochloris vibrioformis (strain DSM 265)): ahcY, Adenosylhomocysteinase (A4SF77; by sequence model)
- Christiangramia forsetii (strain DSM 17595 / CGMCC 1.15422 / KT0803) (Gramella forsetii): ahcY, Adenosylhomocysteinase (A0M5W6; by sequence model)
- Chromobacterium violaceum (strain ATCC 12472 / DSM 30191 / JCM 1249 / CCUG 213 / NBRC 12614 / NCIMB 9131 / NCTC 9757 / MK): ahcY, Adenosylhomocysteinase (Q7NZF7; by sequence model)
- Corynebacterium diphtheriae (strain ATCC 700971 / NCTC 13129 / Biotype gravis): ahcY, Adenosylhomocysteinase (P61456; by sequence model)
- Corynebacterium efficiens (strain DSM 44549 / YS-314 / AJ 12310 / JCM 11189 / NBRC 100395): ahcY, Adenosylhomocysteinase (Q8FRJ4; by sequence model)
- Corynebacterium glutamicum (strain ATCC 13032 / DSM 20300 / JCM 1318 / BCRC 11384 / CCUG 27702 / LMG 3730 / NBRC 12168 / NCIMB 10025 / NRRL B-2784 / 534): ahcY, Adenosylhomocysteinase (Q8NSC4; by sequence model)
- Corynebacterium glutamicum (strain R): ahcY, Adenosylhomocysteinase (A4QC87; by sequence model)
- Coxiella burnetii (strain CbuG_Q212) (Coxiella burnetii (strain Q212)): ahcY, Adenosylhomocysteinase (B6J3R0; by sequence model)
- Coxiella burnetii (strain CbuK_Q154) (Coxiella burnetii (strain Q154)): ahcY, Adenosylhomocysteinase (B6J6H1; by sequence model)
- Coxiella burnetii (strain Dugway 5J108-111): ahcY, Adenosylhomocysteinase (A9KD88; by sequence model)
- Coxiella burnetii (strain RSA 493 / Nine Mile phase I): ahcY, Adenosylhomocysteinase (Q83A77; by sequence model)
- Cupriavidus metallidurans (strain ATCC 43123 / DSM 2839 / NBRC 102507 / CH34) (Ralstonia metallidurans): ahcY, Adenosylhomocysteinase (Q1LS20; by sequence model)
- Cupriavidus necator (strain ATCC 17699 / DSM 428 / KCTC 22496 / NCIMB 10442 / H16 / Stanier 337) (Ralstonia eutropha): ahcY, Adenosylhomocysteinase (Q0KF25; by sequence model)
- Cupriavidus pinatubonensis (strain JMP 134 / LMG 1197) (Cupriavidus necator (strain JMP 134)): ahcY, Adenosylhomocysteinase (Q476T8; by sequence model)
- Cupriavidus taiwanensis (strain DSM 17343 / BCRC 17206 / CCUG 44338 / CIP 107171 / LMG 19424 / R1) (Ralstonia taiwanensis (strain LMG 19424)): ahcY, Adenosylhomocysteinase (B2AGG2; by sequence model)
- Delftia acidovorans (strain DSM 14801 / SPH-1): ahcY, Adenosylhomocysteinase (A9C184; by sequence model)
- Dictyostelium discoideum (Social amoeba): sahA, Adenosylhomocysteinase (P10819)
- Drosophila melanogaster (Fruit fly): Ahcy, Adenosylhomocysteinase (Q27580; curator inference; PMID:27313316)
- Ectopseudomonas mendocina (strain ymp) (Pseudomonas mendocina): ahcY, Adenosylhomocysteinase (A4XPF3; by sequence model)
- Flavobacterium johnsoniae (strain ATCC 17061 / DSM 2064 / JCM 8514 / BCRC 14874 / CCUG 350202 / NBRC 14942 / NCIMB 11054 / UW101) (Cytophaga johnsonae): ahcY, Adenosylhomocysteinase (A5FJK3; by sequence model)
- Flavobacterium psychrophilum (strain ATCC 49511 / DSM 21280 / CIP 103535 / JIP02/86): ahcY, Adenosylhomocysteinase (A6GW32; by sequence model)
- Geobacter sulfurreducens (strain ATCC 51573 / DSM 12127 / PCA): ahcY, Adenosylhomocysteinase (P61617; by sequence model)
- Gloeobacter violaceus (strain ATCC 29082 / PCC 7421): ahcY, Adenosylhomocysteinase (Q7NGI6; by sequence model)
- Gloeothece citriformis (strain PCC 7424) (Cyanothece sp. (strain PCC 7424)): ahcY, Adenosylhomocysteinase (B7K8X6; by sequence model)
- Granulibacter bethesdensis (strain ATCC BAA-1260 / CGDNIH1): ahcY, Adenosylhomocysteinase (Q0BW40; by sequence model)
- Hahella chejuensis (strain KCTC 2396): ahcY, Adenosylhomocysteinase (Q2SLT4; by sequence model)
- Halobacterium salinarum (strain ATCC 29341 / DSM 671 / R1): ahcY, Adenosylhomocysteinase (B0R7F2; by sequence model)
- Halobacterium salinarum (strain ATCC 700922 / JCM 11081 / NRC-1) (Halobacterium halobium): ahcY, Adenosylhomocysteinase (Q9HN50; by sequence model)
- Haloquadratum walsbyi (strain DSM 16790 / HBSQ001): ahcY, Adenosylhomocysteinase (Q18EV6; by sequence model)
- Haloquadratum walsbyi (strain DSM 16854 / JCM 12705 / C23): ahcY, Adenosylhomocysteinase (G0LFB0; by sequence model)
- Halorhodospira halophila (strain DSM 244 / SL1) (Ectothiorhodospira halophila (strain DSM 244 / SL1)): ahcY, Adenosylhomocysteinase (A1WXM7; by sequence model)
- Herminiimonas arsenicoxydans: ahcY, Adenosylhomocysteinase (A4G975; by sequence model)
- Hyphomonas neptunium (strain ATCC 15444): ahcY, Adenosylhomocysteinase (Q0C427; by sequence model)
- Janthinobacterium sp. (strain Marseille) (Minibacterium massiliensis): ahcY, Adenosylhomocysteinase (A6T2Y9; by sequence model)
- Leishmania donovani: Adenosylhomocysteinase (P36889)
- Leptospira borgpetersenii serovar Hardjo-bovis (strain JB197): ahcY, Adenosylhomocysteinase (Q04NN6; by sequence model)
- Leptospira borgpetersenii serovar Hardjo-bovis (strain L550): ahcY, Adenosylhomocysteinase (Q04WX0; by sequence model)
- Leptospira interrogans serogroup Icterohaemorrhagiae serovar Lai (strain 56601): ahcY, Adenosylhomocysteinase (Q8EXV1; by sequence model)
- Leptospira interrogans serogroup Icterohaemorrhagiae serovar copenhageni (strain Fiocruz L1-130): ahcY, Adenosylhomocysteinase (Q75FU8; by sequence model)
- Leptothrix cholodnii (strain ATCC 51168 / LMG 8142 / SP-6) (Leptothrix discophora (strain SP-6)): ahcY, Adenosylhomocysteinase (B1Y647; by sequence model)
- Lupinus luteus (European yellow lupine): SAHH, Adenosylhomocysteinase (Q9SP37)
- Macaca fascicularis (Crab-eating macaque) (Cynomolgus monkey): AHCY, Adenosylhomocysteinase (Q4R596; physiological direction left-to-right; by similarity)
- Maricaulis maris (strain MCS10) (Caulobacter maris): ahcY, Adenosylhomocysteinase (Q0ALW1; by sequence model)
- Maridesulfovibrio salexigens (strain ATCC 14822 / DSM 2638 / NCIMB 8403 / VKM B-1763) (Desulfovibrio salexigens): ahcY, Adenosylhomocysteinase (C6C1F4; by sequence model)
- Medicago sativa (Alfalfa): SAHH, Adenosylhomocysteinase (P50246)
- Mesembryanthemum crystallinum (Common ice plant) (Cryophytum crystallinum): SAHH, Adenosylhomocysteinase (P93253)
- Mesorhizobium japonicum (strain LMG 29417 / CECT 9101 / MAFF 303099) (Mesorhizobium loti (strain MAFF 303099)): ahcY, Adenosylhomocysteinase (Q98CM3; by sequence model)
- Methylibium petroleiphilum (strain ATCC BAA-1232 / LMG 22953 / PM1): ahcY, Adenosylhomocysteinase (A2SL00; by sequence model)
- Methylobacterium nodulans (strain LMG 21967 / CNCM I-2342 / ORS 2060): ahcY, Adenosylhomocysteinase (B8IPU4; by sequence model)
- Methylobacterium sp. (strain 4-46): ahcY, Adenosylhomocysteinase (B0UM37; by sequence model)
- Methylococcus capsulatus (strain ATCC 33009 / NCIMB 11132 / Bath): ahcY, Adenosylhomocysteinase (Q60CG8; by sequence model)
- Methylorubrum extorquens (strain CM4 / NCIMB 13688) (Methylobacterium extorquens): ahcY, Adenosylhomocysteinase (B7KSJ4; by sequence model)
- Methylorubrum extorquens (strain PA1) (Methylobacterium extorquens): ahcY, Adenosylhomocysteinase (A9VYP7; by sequence model)
- Methylorubrum populi (strain ATCC BAA-705 / NCIMB 13946 / BJ001) (Methylobacterium populi): ahcY, Adenosylhomocysteinase (B1ZLX0; by sequence model)
- Mycobacterium bovis (strain ATCC BAA-935 / AF2122/97): ahcY, Adenosylhomocysteinase (Q7TWW7; by sequence model)
- Mycobacterium bovis (strain BCG / Pasteur 1173P2): ahcY, Adenosylhomocysteinase (A1KNQ0; by sequence model)
- Mycobacterium bovis (strain BCG / Tokyo 172 / ATCC 35737 / TMC 1019): ahcY, Adenosylhomocysteinase (C1AH22; by sequence model)
- Mycobacterium leprae (strain Br4923): ahcY, Adenosylhomocysteinase (B8ZQE9; by sequence model)
- Mycobacterium leprae (strain TN): ahcY, Adenosylhomocysteinase (Q9CCJ4; by sequence model)
- Mycobacterium marinum (strain ATCC BAA-535 / M): ahcY, Adenosylhomocysteinase (B2HEP6; by sequence model)
- Mycobacterium sp. (strain JLS): ahcY, Adenosylhomocysteinase (A3PW97; by sequence model)
- Mycobacterium sp. (strain KMS): ahcY, Adenosylhomocysteinase (A1UCK8; by sequence model)
- Mycobacterium sp. (strain MCS): ahcY, Adenosylhomocysteinase (Q1BCD6; by sequence model)
- Mycobacterium tuberculosis (strain ATCC 25177 / H37Ra): ahcY, Adenosylhomocysteinase (A5U7S2; by sequence model)
- Mycobacterium tuberculosis (strain ATCC 25618 / H37Rv): ahcY, Adenosylhomocysteinase (P9WGV3; by sequence model)
- Mycobacterium tuberculosis (strain CDC 1551 / Oshkosh): ahcY, Adenosylhomocysteinase (P9WGV2; by sequence model)
- Mycobacterium ulcerans (strain Agy99): ahcY, Adenosylhomocysteinase (A0PRF5; by sequence model)
- Mycolicibacterium paratuberculosis (strain ATCC BAA-968 / K-10) (Mycobacterium paratuberculosis): ahcY, Adenosylhomocysteinase (Q73UK6; by sequence model)
- Mycolicibacterium smegmatis (strain ATCC 700084 / mc(2)155) (Mycobacterium smegmatis): ahcY, Adenosylhomocysteinase (A4ZHR8)
- Myxococcus xanthus (strain DK1622): ahcY, Adenosylhomocysteinase (Q1CY84; by sequence model)
- Nicotiana sylvestris (Wood tobacco) (South American tobacco): SAHH, Adenosylhomocysteinase (P68172)
- Nicotiana tabacum (Common tobacco): SAHH, Adenosylhomocysteinase (P68173)
- Nitratidesulfovibrio vulgaris (strain ATCC 29579 / DSM 644 / CCUG 34227 / NCIMB 8303 / VKM B-1760 / Hildenborough) (Desulfovibrio vulgaris): ahcY, Adenosylhomocysteinase (Q72EH1; by sequence model)
- Nitratidesulfovibrio vulgaris (strain DP4) (Desulfovibrio vulgaris): ahcY, Adenosylhomocysteinase (A1VFZ7; by sequence model)
- Nitratidesulfovibrio vulgaris (strain DSM 19637 / Miyazaki F) (Desulfovibrio vulgaris): ahcY, Adenosylhomocysteinase (B8DR41; by sequence model)
- Nitrosomonas europaea (strain ATCC 19718 / CIP 103999 / KCTC 2705 / NBRC 14298): ahcY, Adenosylhomocysteinase (Q82WL1; by sequence model)
- Nitrosomonas eutropha (strain DSM 101675 / C91 / Nm57): ahcY, Adenosylhomocysteinase (Q0AEV8; by sequence model)
- Nocardia farcinica (strain IFM 10152): ahcY, Adenosylhomocysteinase (Q5YQS7; by sequence model)
- Nostoc sp. (strain PCC 7120 / SAG 25.82 / UTEX 2576): ahcY, Adenosylhomocysteinase (Q8YX05; by sequence model)
- Novosphingobium aromaticivorans (strain ATCC 700278 / DSM 12444 / CCUG 56034 / CIP 105152 / NBRC 16084 / F199): ahcY, Adenosylhomocysteinase (Q2G6T1; by sequence model)
- Oleidesulfovibrio alaskensis (strain ATCC BAA-1058 / DSM 17464 / G20) (Desulfovibrio alaskensis): ahcY, Adenosylhomocysteinase (Q30WL8; by sequence model)
- Paraburkholderia phymatum (strain DSM 17167 / CIP 108236 / LMG 21445 / STM815) (Burkholderia phymatum): ahcY, Adenosylhomocysteinase (B2JIP4; by sequence model)
- Paraburkholderia phytofirmans (strain DSM 17436 / LMG 22146 / PsJN) (Burkholderia phytofirmans): ahcY, Adenosylhomocysteinase (B2T6X2; by sequence model)
- Paraburkholderia xenovorans (strain LB400): ahcY, Adenosylhomocysteinase (Q13T36; by sequence model)
- Paracidovorax citrulli (strain AAC00-1) (Acidovorax citrulli): ahcY, Adenosylhomocysteinase (A1TUG3; by sequence model)
- Parasynechococcus marenigrum (strain WH8102): ahcY, Adenosylhomocysteinase (Q7U9Y3; by sequence model)
- Pelodictyon phaeoclathratiforme (strain DSM 5477 / BU-1): ahcY, Adenosylhomocysteinase (B4SD43; by sequence model)
- Petroselinum crispum (Parsley) (Petroselinum hortense): SAHH, Adenosylhomocysteinase (Q01781)
- Phalaenopsis sp. (Moth orchid): SAHH, Adenosylhomocysteinase (P50249)
- Plasmodium chabaudi chabaudi: PC000295.02.0, Adenosylhomocysteinase (Q4XZZ5)
- Plasmodium falciparum (isolate 3D7): PFE1050w, Adenosylhomocysteinase (P50250)
- Plasmodium yoelii yoelii: PY02893, Adenosylhomocysteinase (Q7RKK8)
- Pneumocystis carinii: SAHH, Adenosylhomocysteinase (Q12663)
- Polynucleobacter asymbioticus (strain DSM 18221 / CIP 109841 / QLW-P1DMWA-1) (Polynucleobacter necessarius subsp. asymbioticus): ahcY, Adenosylhomocysteinase (A4T0E9; by sequence model)
- Polynucleobacter necessarius subsp. necessarius (strain STIR1): ahcY, Adenosylhomocysteinase (B1XSH8; by sequence model)
- Populus euphratica (Euphrates poplar): Adenosylhomocysteinase 2 (P84532; by similarity); Adenosylhomocysteinase 1 (P84533; by similarity)
- Prochlorococcus marinus (strain MIT 9211): ahcY, Adenosylhomocysteinase (A9BD69; by sequence model)
- Prochlorococcus marinus (strain MIT 9215): ahcY, Adenosylhomocysteinase (A8G7D1; by sequence model)
- Prochlorococcus marinus (strain MIT 9301): ahcY, Adenosylhomocysteinase (A3PFB5; by sequence model)
- Prochlorococcus marinus (strain MIT 9303): ahcY, Adenosylhomocysteinase (A2C620; by sequence model)
- Prochlorococcus marinus (strain MIT 9312): ahcY, Adenosylhomocysteinase (Q318B6; by sequence model)
- Prochlorococcus marinus (strain MIT 9313): ahcY, Adenosylhomocysteinase (Q7V926; by sequence model)
- Prochlorococcus marinus (strain SARG / CCMP1375 / SS120): ahcY, Adenosylhomocysteinase (Q7V9P3; by sequence model)
- Prochlorococcus marinus subsp. pastoris (strain CCMP1986 / NIES-2087 / MED4): ahcY, Adenosylhomocysteinase (Q7UZN3; by sequence model)
- Pseudomonas aeruginosa (strain ATCC 15692 / DSM 22644 / CIP 104116 / JCM 14847 / LMG 12228 / 1C / PRS 101 / PAO1): ahcY, Adenosylhomocysteinase (Q9I685; by sequence model)
- Pseudomonas aeruginosa (strain LESB58): ahcY, Adenosylhomocysteinase (B7V419; by sequence model)
- Pseudomonas aeruginosa (strain UCBPP-PA14): ahcY, Adenosylhomocysteinase (Q02TY0; by sequence model)
- Pseudomonas entomophila (strain DSM 28517 / CCUG 61470 / CECT 7985 / L48): ahcY, Adenosylhomocysteinase (Q1I3W5; by sequence model)
- Pseudomonas fluorescens (strain ATCC BAA-477 / NRRL B-23932 / Pf-5): ahcY, Adenosylhomocysteinase (Q4K4H7; by sequence model)
- Pseudomonas fluorescens (strain Pf0-1): ahcY, Adenosylhomocysteinase (Q3K5D7; by sequence model)
- Pseudomonas fluorescens (strain SBW25): ahcY, Adenosylhomocysteinase (C3K3G6; by sequence model)
- Pseudomonas putida (strain ATCC 700007 / DSM 6899 / JCM 31910 / BCRC 17059 / LMG 24140 / F1): ahcY, Adenosylhomocysteinase (A5WA09; by sequence model)
- Pseudomonas putida (strain GB-1): ahcY, Adenosylhomocysteinase (B0KM00; by sequence model)
- Pseudomonas putida (strain W619): ahcY, Adenosylhomocysteinase (B1J2Y8; by sequence model)
- Pseudomonas savastanoi pv. phaseolicola (strain 1448A / Race 6) (Pseudomonas syringae pv. phaseolicola (strain 1448A / Race 6)): ahcY, Adenosylhomocysteinase (Q48PB5; by sequence model)
- Pseudomonas syringae pv. syringae (strain B728a): ahcY, Adenosylhomocysteinase (Q4ZZ92; by sequence model)
- Pseudomonas syringae pv. tomato (strain ATCC BAA-871 / DC3000): ahcY, Adenosylhomocysteinase (Q87V73; by sequence model)
- Pyrobaculum aerophilum (strain ATCC 51768 / DSM 7523 / JCM 9630 / CIP 104966 / NBRC 100827 / IM2): ahcY, Adenosylhomocysteinase (Q8ZTQ7; by sequence model)
- Pyrococcus abyssi (strain GE5 / Orsay): ahcY, Adenosylhomocysteinase (Q9UYK5; by sequence model)
- Pyrococcus furiosus (strain ATCC 43587 / DSM 3638 / JCM 8422 / Vc1): ahcY, Adenosylhomocysteinase (P50251; by sequence model)
- Pyrococcus horikoshii (strain ATCC 700860 / DSM 12428 / JCM 9974 / NBRC 100139 / OT-3): ahcY, Adenosylhomocysteinase (O58275; by sequence model)
- Ralstonia nicotianae (strain ATCC BAA-1114 / GMI1000) (Ralstonia solanacearum): ahcY, Adenosylhomocysteinase (Q8Y387; by sequence model)
- Ralstonia pickettii (strain 12J): ahcY, Adenosylhomocysteinase (B2U774; by sequence model)
- Rhizobium etli (strain ATCC 51251 / DSM 11541 / JCM 21823 / NBRC 15573 / CFN 42): ahcY, Adenosylhomocysteinase (Q2KE72; by sequence model)
- Rhizobium etli (strain CIAT 652): ahcY, Adenosylhomocysteinase (B3PVW2; by sequence model)
- Rhizobium johnstonii (strain DSM 114642 / LMG 32736 / 3841) (Rhizobium leguminosarum bv. viciae): ahcY, Adenosylhomocysteinase (Q1MNC6; by sequence model)
- Rhizobium leguminosarum bv. trifolii (strain WSM2304): ahcY, Adenosylhomocysteinase (B5ZV80; by sequence model)
- Rhizobium meliloti (strain 1021) (Ensifer meliloti) (Sinorhizobium meliloti): ahcY, Adenosylhomocysteinase (Q92TC1; by sequence model)
- Rhizobium rhizogenes (strain K84 / ATCC BAA-868) (Agrobacterium radiobacter): ahcY, Adenosylhomocysteinase (B9JG53; by sequence model)
- Rhodobacter capsulatus (strain ATCC BAA-309 / NBRC 16581 / SB1003): ahcY, Adenosylhomocysteinase (P28183; by sequence model)
- Rhodopirellula baltica (strain DSM 10527 / NCIMB 13988 / SH1): ahcY, Adenosylhomocysteinase (Q7TTZ5; by sequence model)
- Rhodopseudomonas palustris (strain ATCC BAA-98 / CGA009): ahcY, Adenosylhomocysteinase (Q6N2N5; by sequence model)
- Rhodopseudomonas palustris (strain BisB5): ahcY, Adenosylhomocysteinase (Q13AQ5; by sequence model)
- Rhodopseudomonas palustris (strain HaA2): ahcY, Adenosylhomocysteinase (Q2IZR1; by sequence model)
- Rhodopseudomonas palustris (strain TIE-1): ahcY, Adenosylhomocysteinase (B3QJT3; by sequence model)
- Roseobacter denitrificans (strain ATCC 33942 / OCh 114) (Erythrobacter sp. (strain OCh 114)) (Roseobacter denitrificans): ahcY, Adenosylhomocysteinase (Q9ZNA5; by sequence model)
- Saccharolobus solfataricus (strain ATCC 35092 / DSM 1617 / JCM 11322 / P2) (Sulfolobus solfataricus): ahcY, Adenosylhomocysteinase (P50252; by sequence model)
- Saccharomyces cerevisiae (strain ATCC 204508 / S288c) (Baker's yeast): SAH1, Adenosylhomocysteinase (P39954)
- Schizosaccharomyces pombe (strain 972 / ATCC 24843) (Fission yeast): pi047, Adenosylhomocysteinase (O13639)
- Sinorhizobium medicae (strain WSM419) (Ensifer medicae): ahcY, Adenosylhomocysteinase (A6UEJ1; by sequence model)
- Solanum lycopersicum (Tomato) (Lycopersicon esculentum): SAHH, Adenosylhomocysteinase (Q9SWF5)
- Solibacter usitatus (strain Ellin6076): ahcY, Adenosylhomocysteinase (Q01VU1; by sequence model)
- Sphingopyxis alaskensis (strain DSM 13593 / LMG 18877 / RB2256) (Sphingomonas alaskensis): ahcY, Adenosylhomocysteinase (Q1GWT5; by sequence model)
- Streptomyces argillaceus: ahcY, Adenosylhomocysteinase (Q936D6; by sequence model)
- Streptomyces atroolivaceus: ahcY, Adenosylhomocysteinase (Q8GGL7; by sequence model)
- Streptomyces avermitilis (strain ATCC 31267 / DSM 46492 / JCM 5070 / NBRC 14893 / NCIMB 12804 / NRRL 8165 / MA-4680): ahcY, Adenosylhomocysteinase (Q82DC9; by sequence model)
- Streptomyces coelicolor (strain ATCC BAA-471 / A3(2) / M145): ahcY, Adenosylhomocysteinase (Q9KZM1; by sequence model)
- Streptomyces fradiae (Streptomyces roseoflavus): ahcY, Adenosylhomocysteinase (P26799)
- Streptomyces griseus subsp. griseus (strain JCM 4626 / CBS 651.72 / NBRC 13350 / KCC S-0626 / ISP 5235): ahcY, Adenosylhomocysteinase (B1VUW6; by sequence model)
- Stutzerimonas stutzeri (strain A1501) (Pseudomonas stutzeri): ahcY, Adenosylhomocysteinase (A4VRF7; by sequence model)
- Sulfolobus acidocaldarius (strain ATCC 33909 / DSM 639 / JCM 8929 / NBRC 15157 / NCIMB 11770): ahcY, Adenosylhomocysteinase (Q4JAZ7; by sequence model)
- Sulfurisphaera tokodaii (strain DSM 16993 / JCM 10545 / NBRC 100140 / 7) (Sulfolobus tokodaii): ahcY, Adenosylhomocysteinase (Q975T0; by sequence model)
- Sus scrofa (Pig): AHCY, Adenosylhomocysteinase (Q710C4; physiological direction left-to-right; by similarity)
- Synechococcus sp. (strain CC9311): ahcY, Adenosylhomocysteinase (Q0IDX7; by sequence model)
- Synechococcus sp. (strain CC9605): ahcY, Adenosylhomocysteinase (Q3ANF4; by sequence model)
- Synechococcus sp. (strain CC9902): ahcY, Adenosylhomocysteinase (Q3B0K7; by sequence model)
- Synechococcus sp. (strain WH7803): ahcY, Adenosylhomocysteinase (A5GI30; by sequence model)
- Synechocystis sp. (strain ATCC 27184 / PCC 6803 / Kazusa): ahcY, Adenosylhomocysteinase (P74008; by sequence model)
- Syntrophotalea carbinolica (strain DSM 2380 / NBRC 103641 / GraBd1) (Pelobacter carbinolicus): ahcY, Adenosylhomocysteinase (Q3A392; by sequence model)
- Thermococcus kodakarensis (strain ATCC BAA-918 / JCM 12380 / KOD1) (Pyrococcus kodakaraensis (strain KOD1)): ahcY, Adenosylhomocysteinase (Q5JED2; by sequence model)
- Thermoplasma acidophilum (strain ATCC 25905 / DSM 1728 / JCM 9062 / NBRC 15155 / AMRC-C165): ahcY, Adenosylhomocysteinase (Q9HKX4; by sequence model)
- Thermoplasma volcanium (strain ATCC 51530 / DSM 4299 / JCM 9571 / NBRC 15438 / GSS1): ahcY, Adenosylhomocysteinase (Q979Z4; by sequence model)
- Thermosynechococcus vestitus (strain NIES-2133 / IAM M-273 / BP-1): ahcY, Adenosylhomocysteinase (Q8DGC8; by sequence model)
- Thermotoga maritima (strain ATCC 43589 / DSM 3109 / JCM 10099 / NBRC 100826 / MSB8): ahcY, Adenosylhomocysteinase (O51933; by sequence model)
- Trichomonas vaginalis: Adenosylhomocysteinase (P51540)
- Triticum aestivum (Wheat): SAHH, Adenosylhomocysteinase (P32112)
- Variovorax paradoxus (strain S110): ahcY, Adenosylhomocysteinase (C5CM29; by sequence model)
- Xanthomonas campestris pv. campestris (strain 8004): ahcY, Adenosylhomocysteinase (Q4UQZ8; by sequence model)
- Xanthomonas campestris pv. campestris (strain ATCC 33913 / DSM 3586 / NCPPB 528 / LMG 568 / P 25): ahcY, Adenosylhomocysteinase (Q8PCH5; by sequence model)
- Xanthomonas citri pv. citri (strain 306): ahcY, Adenosylhomocysteinase (Q8PP84; by sequence model)
- Xanthomonas euvesicatoria pv. vesicatoria (strain 85-10) (Xanthomonas campestris pv. vesicatoria): ahcY, Adenosylhomocysteinase (Q3BXC6; by sequence model)
- Xanthomonas oryzae pv. oryzae (strain MAFF 311018): ahcY, Adenosylhomocysteinase (Q2NZE3; by sequence model)
- Xanthomonas oryzae pv. oryzae (strain PXO99A): ahcY, Adenosylhomocysteinase (B2SPN6; by sequence model)
- Xenopus laevis (African clawed frog): ahcy-b, Adenosylhomocysteinase B (O93477; physiological direction left-to-right; by similarity); ahcy-a, Adenosylhomocysteinase A (P51893; physiological direction left-to-right; by similarity)
- Xylella fastidiosa (strain 9a5c): ahcY, Adenosylhomocysteinase (Q9PEJ1; by sequence model)
- Xylella fastidiosa (strain M12): ahcY, Adenosylhomocysteinase (B0U232; by sequence model)
- Xylella fastidiosa (strain M23): ahcY, Adenosylhomocysteinase (B2I7N4; by sequence model)
- Xylella fastidiosa (strain Temecula1 / ATCC 700964): ahcY, Adenosylhomocysteinase (Q87EI8; by sequence model)
- Zymomonas mobilis subsp. mobilis (strain ATCC 31821 / ZM4 / CP4): ahcY, Adenosylhomocysteinase (Q5NR48; by sequence model)

Literature: PMID:11325033, PMID:12590576, PMID:13641268, PMID:762125, PMID:19619139
